# Fatty Acid Biosynthesis (SMP0002360, PW002458)

Organism: Saccharomyces cerevisiae
Category: Metabolite Pathway / Metabolic

## Summary
he entire synthesis process which produces palmitic acid occurs on a multifunctional dimeric protein Fatty Acid Synthase (FA) in the cytosol. The production of palmitic acid can be summarized as the successive addition of two carbons to an initial acetyl moiety primer. After 7 cycles palimitic acid is released. The synthesis starts with the sequential transfer of a primer substrate, acetyl-CoA, to the nucleophilic serine residue of the acyltransferase domain of FA. The acetyl moiety is then transferred to the Acyl Carrier Protein (ACP) domain of FA, then finally to the active site of the beta-ketoacyl synthase domain. A chain extender substrate, molonyl-CoA, is transferred to the nucleophilic serine residue of the acyltransferase domain and subsequently to the ACP domain. The acetyl moiety is extend by a condensation reaction, catalysed by the beta-ketoacyl synthase domain, that produces a new Carbon-Carbon bound, this reaction is coupled to a decarboxylation resulting in the production of carbon dioxide. Subsequently beta-ketoacyl condensation product is reduced to a saturated acyl moiety through the step wise action on the beta-ketoacyl reductase, beta-hydroxyacyl dehydrase and enoyl reductase domains respectively. This saturated acyl moiety is then transfer back to the active site of the beta-ketoacyl synthase domain, another molonyl-CoA is loaded and the process repeats. The addition of molonyl moieties occurs 7 times after which the final product is released by that action of thioesterase domain. The final product is 16 carbon long palmitic acid.

## Metabolites
(R)-3-Hydroxy-hexadecanoic acid; (R)-3-Hydroxy-tetradecanoic acid; (R)-3-Hydroxydecanoic acid; (R)-3-Hydroxydodecanoic acid; (R)-3-Hydroxyhexanoic acid; (R)-3-Hydroxyoctanoic acid; 3-Hydroxybutyric acid; 3-Oxodecanoic acid; 3-Oxododecanoic acid; 3-Oxohexadecanoic acid; 3-Oxohexanoic acid; 3-Oxooctanoic acid; 3-Oxotetradecanoic acid; Acetic acid; Acetoacetic acid; Acetyl-CoA; But-2-enoic acid; Butyric acid; Capric acid; Caproic acid; Caprylic acid; Coenzyme A; Dodecanoic acid; Malonic acid; Malonyl-CoA; Myristic acid; Palmitic acid; Trans-Hexa-dec-2-enoic acid; trans-2-Octenoic acid; trans-Dec-2-enoic acid; trans-Dodec-2-enoic acid; trans-Hex-2-enoic acid; trans-Tetra-dec-2-enoic acid

## Steps
1. Acetyl-CoA => Malonyl-CoA; in Cytosol
2. Malonyl-CoA => Coenzyme A + Malonic acid; in Cytosol
3. Acetyl-CoA => Acetic acid + Coenzyme A; in Cytosol
4. Acetic acid + Malonic acid => Acetoacetic acid; in Cytosol
5. Acetoacetic acid => 3-Hydroxybutyric acid; in Cytosol
6. 3-Hydroxybutyric acid => But-2-enoic acid; in Cytosol
7. But-2-enoic acid => Butyric acid; in Cytosol
8. Butyric acid + Malonic acid => 3-Oxohexanoic acid; in Cytosol
9. 3-Oxohexanoic acid => (R)-3-Hydroxyhexanoic acid; in Cytosol
10. (R)-3-Hydroxyhexanoic acid => trans-Hex-2-enoic acid; in Cytosol
11. trans-Hex-2-enoic acid => Caproic acid; in Cytosol
12. Malonic acid + Caproic acid => 3-Oxooctanoic acid; in Cytosol
13. 3-Oxooctanoic acid => (R)-3-Hydroxyoctanoic acid; in Cytosol
14. (R)-3-Hydroxyoctanoic acid => trans-2-Octenoic acid; in Cytosol
15. trans-2-Octenoic acid => Caprylic acid; in Cytosol
16. Malonic acid + Caprylic acid => 3-Oxodecanoic acid; in Cytosol
17. 3-Oxodecanoic acid => (R)-3-Hydroxydecanoic acid; in Cytosol
18. (R)-3-Hydroxydecanoic acid => trans-Dec-2-enoic acid; in Cytosol
19. trans-Dec-2-enoic acid => Capric acid; in Cytosol
20. Malonic acid + Capric acid => 3-Oxododecanoic acid; in Cytosol
21. 3-Oxododecanoic acid => (R)-3-Hydroxydodecanoic acid; in Cytosol
22. (R)-3-Hydroxydodecanoic acid => trans-Dodec-2-enoic acid; in Cytosol
23. trans-Dodec-2-enoic acid => Dodecanoic acid; in Cytosol
24. Malonic acid + Dodecanoic acid => 3-Oxotetradecanoic acid; in Cytosol
25. 3-Oxotetradecanoic acid => (R)-3-Hydroxy-tetradecanoic acid; in Cytosol
26. (R)-3-Hydroxy-tetradecanoic acid => trans-Tetra-dec-2-enoic acid; in Cytosol
27. trans-Tetra-dec-2-enoic acid => Myristic acid; in Cytosol
28. Malonic acid + Myristic acid => 3-Oxohexadecanoic acid; in Cytosol
29. 3-Oxohexadecanoic acid => (R)-3-Hydroxy-hexadecanoic acid; in Cytosol
30. (R)-3-Hydroxy-hexadecanoic acid => Trans-Hexa-dec-2-enoic acid; in Cytosol
31. Trans-Hexa-dec-2-enoic acid => Palmitic acid; in Cytosol

## Linked pathways
Fatty Acid Metabolism (SMP0000051) via Palmitic acid; Citric Acid Cycle (SMP0000057) via Acetyl-CoA

## References
PMID 12689621